Pathway figure: Control of the rhizobium–legume symbiosis by the plant nitrogen demand is tightly integrated at the whole plant level and requires inter-organ systemic signaling
Paper: Control of the rhizobium–legume symbiosis by the plant nitrogen demand is tightly integrated at the whole plant level and requires inter-organ systemic signaling. Marc Lepetit, et al. Front Plant Sci. 2023;14:1114840. PMC10033964, F8

Caption: Schematic overview of the current knowledge of regulatory pathways potentially involved in the control of symbiosis by photosynthesis. On the one hand, sucrose resulting from photosynthesis is exported to the roots and the nodules. The fraction of sugars metabolized via the oxidative pentose phosphate pathway (OPPP) generates reducing power (via the NADP/NADPH ratio), controlling the cellular redox state (ROS-NO). Redox state is involved in the regulation of many aspects of the establishment and the functioning of symbiosis. In the root, the redox state and the OPPP are also implicated in the regulation of NO3− transporters. On the other hand, in the leaves, the b-ZIP transcription factor ELONGATED HYPOCOTHYL 5 (HY5) is activated by light and regulates the assimilation and export of carbon to the root system. HY5 may translocate from shoots to roots via the phloem. In roots, HY5 together with the nuclear factor HIGH NITROGEN INSENSITIVE 9 (HNI9) activates the ROS detoxification program in connection with the cellular redox state and regulates downstream NO3− transporters and nodule organogenesis (in soybean). Ca/b, chlorophyll a/b binding complex; PS, photosystem; G6P, glucose-6-phosphate; NO, nitric oxide; OPPP, oxidative pentose phosphate pathway; PGA, 3-phosphoglycerate; phosphoglycerate; ROS, reactive oxygen species; Ru5P, ribose-5-phosphate; RubP, ribulose-5-phosphate.
